RNA polymerase II-associated protein 1
KEGG ortholog K20826
Symbol: RPAP1

Functional classification:
* KEGG Orthology (KO) > Brite Hierarchies > Protein families: genetic information processing > Transcription machinery
* Transcription machinery > Eukaryotic type > RNA polymerase II system > Other transcription-related factors > Others

Genes in model organisms:
* Homo sapiens (human): RPAP1
* Mus musculus (house mouse): Rpap1
* Drosophila melanogaster (fruit fly): CG32104
* Saccharomyces cerevisiae (budding yeast): RBA50
* Arabidopsis thaliana (thale cress): IYO
* Rattus norvegicus (rat): Rpap1
* Danio rerio (zebrafish): rpap1
* Schizosaccharomyces pombe (fission yeast): rba50
* Oryza sativa japonica (Japanese rice): 4341363

References:
* Jeronimo C et al. RPAP1, a novel human RNA polymerase II-associated protein affinity purified with recombinant wild-type and mutated polymerase subunits. Mol Cell Biol 24:7043-58 (2004) doi:10.1128/MCB.24.16.7043-7058.2004
